Subunit: ARIH1
Organism: Homo sapiens

Complexes listed under this subunit:
- ARIH1 x2 [PDB; PDB:4kbl]